Enzyme: phenylacetonitrile alpha-monooxygenase
EC 1.14.14.77
Class: Oxidoreductases > Acting on paired donors, with incorporation or reduction of molecular oxygen > With reduced flavin or flavoprotein as one donor, and incorporation of one atom of oxygen into the other donor
Systematic name: phenylacetonitrile,[reduced NADPH---hemoprotein reductase]:oxygen oxidoreductase [(R)-mandelonitrile-forming]
Also called: CYP3201B1 (gene name)

Reaction
- phenylacetonitrile + [reduced NADPH---hemoprotein reductase] + O2 = (R)-mandelonitrile + [oxidized NADPH---hemoprotein reductase] + H2O

Reactions in KEGG
- Phenylacetonitrile + [Reduced NADPH---hemoprotein reductase] + Oxygen <=> Mandelonitrile + [Oxidized NADPH---hemoprotein reductase] + H2O (R11733)

Substrates
- phenylacetonitrile; [reduced NADPH---hemoprotein reductase]; O2

Products
- (R)-mandelonitrile; [oxidized NADPH---hemoprotein reductase]; H2O

Comment
- The enzyme has been characterized from the cyanogenic millipede Chamberlinius hualienensis. Unlike plant enzymes that can catalyse this reaction (EC 1.14.14.44, phenylacetaldehyde oxime monooxygenase), this enzyme cannot act on phenylacetaldehyde oximes. It can accept (4-hydroxyphenyl)acetonitrile, (2-methylphenyl)acetonitrile, and (3-methylphenyl)acetonitrile as substrates at a lower rate.

Orthologs
- phenylacetonitrile alpha-monooxygenase (CYP3201B1, K22880)

History
- EC 1.14.14.77 created 2018

References
- Yamaguchi T et al. A novel cytochrome P450, CYP3201B1, is involved in (R)-mandelonitrile biosynthesis in a cyanogenic millipede. FEBS Open Bio 7:335-347 (2017) PMID:28286729
